Curated chemical-gene interactions, Comparative Toxicogenomics Database
Organism: Homo sapiens

The compound results in increased expression of mRNA:
- CCL2, ICAM1 (PMID 18949387)

The compound results in increased expression of protein:
- CCL2, ICAM1 (PMID 18949387)

Interactions in context:
- Alloxan inhibits the reaction [Glucosamine inhibits the reaction [the compound results in increased expression of CCL2 protein]] (PMID 18949387)
- Glucosamine inhibits the reaction [the compound results in increased expression of CCL2 mRNA] (PMID 18949387)
- Glucosamine inhibits the reaction [the compound results in increased expression of CCL2 protein] (PMID 18949387)
- Alloxan inhibits the reaction [Glucosamine inhibits the reaction [the compound results in increased expression of ICAM1 protein]] (PMID 18949387)
- Glucosamine inhibits the reaction [the compound results in increased expression of ICAM1 mRNA] (PMID 18949387)
- Glucosamine inhibits the reaction [the compound results in increased expression of ICAM1 protein] (PMID 18949387)

Compound: Cathelicidins (MeSH D054804)
